Organism: Homo sapiens
Source: miRTarBase
Content: experimentally tested microRNA to target interactions; genes are those of the organism named

Weak evidence from HITS-CLIP, PMID 19536157 (2):
ACOX1 RBM41

Weak evidence from HITS-CLIP, PMID 23313552 (2):
- OCIAD1 (OCIA domain containing 1)
- ZMAT3 (zinc finger matrin-type 3)

Weak evidence from HITS-CLIP, PMID 23824327 (5):
- CACNG8 (calcium voltage-gated channel auxiliary subunit gamma 8)
- EPB41 (erythrocyte membrane protein band 4.1)
- MEAF6 (MYST/Esa1 associated factor 6)
- PALD1 (phosphatase domain containing paladin 1)
- SNRPD1 (small nuclear ribonucleoprotein D1 polypeptide)

Weak evidence from PAR-CLIP, PMID 22291592 (1):
- PPP1R3G (protein phosphatase 1 regulatory subunit 3G)

Weak evidence from PAR-CLIP, PMID 23446348 (1):
- VAV3 (vav guanine nucleotide exchange factor 3)

Weak evidence from PAR-CLIP, PMID 23592263 (3):
- CASP16P (caspase 16, pseudogene)
- CASZ1 (castor zinc finger 1)
- PLD5 (phospholipase D family member 5)

Weak evidence from PAR-CLIP, PMID 23708386 (1):
- SPRY3 (sprouty RTK signaling antagonist 3)

Weak evidence from PAR-CLIP, PMID 26701625 (2):
- RHBDD1 (rhomboid domain containing 1)
- NRGN (neurogranin)

Weak evidence from PAR-CLIP, PMID 27292025 (2):
MCRIP2, COMT

microRNA: hsa-miR-4665-3p
